MNXR198904: Cobinamide transport via ABC system (uptake, periplasm)

Reaction: H(+) (MNXM1) [side 1] + ADP (MNXM40333) [side 1] + Cobinamide (MNXM729643) [side 1] + phosphate (MNXM9) [side 1] = ATP (MNXM3) [side 1] + Cobinamide (MNXM729643) [side 2] + H2O (WATER) [side 1]
Mass and charge balanced. Transport between compartments.
Compounds:
- H(+) (MNXM1; mnx:PROTON), H, charge 1, SMILES [H+]
- ADP (MNXM40333; chebi:456216), C10H12N5O10P2, charge -3, SMILES NC1=NC=NC2=C1N=CN2[C@@H]1O[C@H](COP(=O)([O-])OP(=O)([O-])[O-])[C@@H](O)[C@H]1O
- Cobinamide (MNXM729643; seedM:cpd03422), C48H71CoN11O8, charge -1, SMILES CC1=C2N3C(=C(CCC(N)=O)[C@]2(C)CC(N)=O)C=C2[N+]4=C(C(C)=C5N6[C@H]([C@H](CC(N)=O)[C@@]5(C)CCC(=O)NC[C@@H](C)O)[C@]5(C)[N+](=C1[C@@H](CCC(N)=O)[C@]5(C)CC(N)=O)[Co-3]364)[C@@H](CCC(N)=O)C2(C)C
- phosphate (MNXM9; chebi:43474), HO4P, charge -2, SMILES [H]OP(=O)([O-])[O-]
- ATP (MNXM3; chebi:30616), C10H12N5O13P3, charge -4, SMILES NC1=NC=NC2=C1N=CN2[C@@H]1O[C@H](COP(=O)([O-])OP(=O)([O-])OP(=O)([O-])[O-])[C@@H](O)[C@H]1O
- H2O (WATER; mnx:WATER), H2O, charge 0, SMILES [H]O[H]
EC numbers: 3.6.3.33 (Transferred entry: 7.6.2.8); 7.6.2.g

The same reaction in each source database:
- BiGG CBIabc: ADP C10H12N5O10P2 [cytosol] + Cobinamide [cytosol] + H+ [cytosol] + Phosphate [cytosol] = ATP C10H12N5O13P3 [cytosol] + H2O H2O [cytosol] + Cobinamide [extracellular]
- BiGG CBIuabcpp (Cobinamide transport via ABC system (uptake, periplasm)): ADP C10H12N5O10P2 [cytosol] + Cobinamide [cytosol] + H+ [cytosol] + Phosphate [cytosol] = ATP C10H12N5O13P3 [cytosol] + H2O H2O [cytosol] + Cobinamide [periplasm]
- ModelSEED rxn08191 (Cobinamide transport via ABC system (uptake, periplasm); CBIuabcpp; Cobinamide transport via ABC system; Cobinamide transport via ABC system (uptake)): H2O [inside] + ATP [inside] + Cobinamide [outside] = ADP [inside] + Phosphate [inside] + H+ [inside] + Cobinamide [inside]
- ModelSEED rxn10449 (Cobinamide transport via ABC system; CBIabc; Cobinamide transport via ABC system (uptake)): H2O [inside] + ATP [inside] + Cobinamide [outside] = ADP [inside] + Phosphate [inside] + H+ [inside] + Cobinamide [inside]
